SBML model, repository sybila/biodivine-boolean-models: source.multivalued (part 1 of 2)


Species
- TCR: levels 0-1; fixed. This node represents the TCR heterodimer, including the CD3 complex as well. It is an input node. The functional level 1 is analog to the antigen encounter. The early TCR signaling is reviewed in [2].
- CD28: levels 0-1; fixed. This node represents the costimulatory CD28 protein. It is an input node. The functional level 1 is analog to the ligation with CD80/CD86 molecule. The relevance of CD28 on the early TCR signaling is reviewed in [2].
- LCK: levels 0-1. This node represents the Src-family kinase LCK protein. Its action on the early TCR signaling is reviewed in [2].
- FYN: levels 0-1. This node represents the Src-family kinase FYN protein. Its action on the early TCR signaling is reviewed in [2].
- ZAP70: levels 0-1. This node represents the tyrosine kinase ZAP-70, one of the most relevant of the kinases involved on the early TCR signaling [2], [3]. It is a redox sensitive node [4], [5].
- LAT: levels 0-1. This node represent the scaffold protein LAT, important for the downstream signaling derived from the TCR activation [2]. It is a redox sensitive node [3], [4].
- SLP76: levels 0-1. This node represents the Src homology 2 (SH2) domain-containing leukocyte protein of 76 kDa, a substrate of ZAP70 connecting TCR signals with downstream activation of RAS and calcium pathways [2], [3].
- ITK: levels 0-1. This node represents the Tec family kinase ITK. It is an important mediator of the early TCR signals [2], [3], [4].
- VAV1: levels 0-1. This node represents the signaling protein VAV1, important in the early TCR signaling events [2], [3], [4].
- RASGRP: levels 0-1. This node represents the RAS exchange factor RASGRP1, an important activator of RAS during TCR activation [2].
- SOS: levels 0-1. This node represents the RAS activator protein SOS. It is an important mediator of the TCR signals [2], [3].
- GRB2: levels 0-1. This node represent the early TCR signaling protein GRB2 involved in the LAT signalosome.
- PLCg: levels 0-1. This node represents the phospholipase C gamma, an important signaling protein connecting the TCR signals with the downstream calcium currents [2], [3].
- PI3K: levels 0-1. This node represents the phosphatidylinositol 3'-kinase (PI3K), an important mediator of the CD28 signaling pathway [2], [3]. This node is important for the metabolic shift neccesary upon T cell activation [4].
- PIP3: levels 0-1. This node represents the second messenger phosphatidylinositol 3,4,5-trisphosphate (PIP3), important in the PI3K signaling pathway [2], [3].
- PDK: levels 0-1. This node represents the enzyme phosphoinositide-dependent kinase 1. It is important for integrating the TCR and CD28 signals [2], [3], [4].
- DAG: levels 0-1. This node represents the molecule diacylglycerol, an important second messenger downstream teh TCR signaling pathway [2].
- PKCTH: levels 0-1. This node represents the kinase PKC theta, a Ca independent and DAG dependent PKC [2], [3].
- RAC1: levels 0-1. This node represents the Rho small GTPase RAC. It is an important subunit for the activation of the NADPH-oxidase complex [2], [3], [4].
- AKT: levels 0-1. This node represents the serine/threonine kinase Akt, an important mediator of the metabolic shift required for T cell activation.
- NOX2: levels 0-1. This node represents the NADPH-oxidase enzyme complex assembled at the cytoplasmic membrane, which is activated upon TCR activation [2] It is composed of several subunits [4]. It is a source of cROS.
- DUOX1: levels 0-1. HGNC:3062 20682913 This node represents the nonphagocytic NADPH oxidase enzime DUOX1. It is a ROS source important for the early TCR signaling [2].
- SHP2: levels 0-1. This node represent the tyrosine phosphatase SHP-2, an important negative modulator of the early TCR signaling. It is a redox sensitive node [2], [3].
- PTEN: levels 0-1. This node represents the phosphatase with sequence homology to tensin (PTEN), a negative modulator of PI3K signaling pathway. It is a redox sensitive node [2].
- CBLB: levels 0-1. This node represents the E3 ubiquitin ligase Cbl-b, an important negative modulator of the T cell signaling [2], [3].
- RAS: levels 0-1. This node represents the small GTPase RAS, important for T cell activation [6].
- TRPM2: levels 0-1. This node represent the TRPM2 cation channel located at the cytoplasmic membrane. It is a selective calcium channel [3], sensitive to the redox status of the cell [4], [5], [6].
- PMCA: levels 0-1. This node represents the Plasma Membrane Calcium ATPase. It is a pump that extrudes calcium and modulates its cytoplasmic concentration [2], [3].
- ORAI1: levels 0-1. This node represents the ORAI1 calcium channel. It is located at the cytoplasmic membrane, and is the main channel responsible for the Store Operated Calcium Entry (SOCE) in T cells [3], [4]. It is a redox sensitive protein [2].
- IP3: levels 0-1. This node represents the second messenger inositol-1,4,5-trisphosphate (IP3), produced by the action of the PLC gamma enzyme. It is an important connection between the TCR signals and the calcium currents [2], [3].
- IP3R: levels 0-1. This node represents the inositol trisphosphate receptor (IP3) located at the endoplasmic reticulum membrane. It is a calcium channel opened by the ligation with inositol-1,4,5-trisphosphate (IP3). It induces the depletion of the internal calcium stores [2]. It is a redox sensitive node [3].
- STIM: levels 0-1. This node represents the calcium sensor and activator of SOCE STIM1, located at the endoplasmic reticulum. It senses the depletion of the internal calcium reserves and activates ORAI1 [2], [3]. It is also a redox sensitive node [4], [5].
- CALM: levels 0-1. This node represents calmodulin, a sensor for intracellular calcium [2].
- CALN: levels 0-1. This node represents the phosphatase calcineurin. This enzyme activates NFAT transcription factor upon elevated cytosolic calcium levels [2], [3], [4].
- RAF: levels 0-1. This node represents the serine/threonine kinase Raf-1, a MAPKKK upstream of ERK [2], [3], [4].
- MEK: levels 0-1. This node represents the mitogen-activated protein kinase kinase 7. It is an activator of ERK [2], [3].
- MAP3K11: levels 0-1. HGNC:6850 10713178 10849438 This node represents the Mitogen Activated Kinase Kinase Kinase 11, or MLK3. It is an upstream activator of the NFkB and JNK pathways [2], [3].
- MAP2K4: levels 0-1. This node represents the MKK4, a MAPKK important in the activation of JNK in T cells [2], [3].
- MKK3: levels 0-1. This node represents the enzyme MAPKK3, a MAPKK involved in the activation of p38 during intracellular stress [2].
- MAP3K5: symbol ASK1; levels 0-1. This node represents the Apoptosis signal-regulating kinase 1 (ASK1), a MAPKKK upstream of JNK and P38 which activates in response to cellular stress. It is a redox sensitive node [2], [3], [4].
- HPK1: levels 0-1. This node represents the hematopoietic progenitor kinase 1 (HPK1), a serine/threonine kinase important for the signaling downstream the TCR [2].
- HV1: levels 0-1. This node represents the Hv1 proton channel located at the cytoplasmic membrane [3]. This channel extrudes the excess of protons generated by the NADPH-oxidase enzyme, thus preventing cellular acidification [2]. Recent evidences support a role in the modulation of the mROS generation located at the internal mitochondrial membrane [8].
- mCa: levels 0-2. This node represent the mitochondrial level of the Ca ion, an important second messenger for T cells signaling [3]. It is important for the mitochondrial metabolic activity [4], [5], [7]. Recent evidences suggest that the Ca levels are differentially regulated between T cells from neonates and adults [6]. It is a multilevel node. Level 2 -> very high mCa levels Level 1 -> intermediate mCa levels Level 0 -> very low mCa levels
- mROS: levels 0-2. This node represents the levels of Reactive Oxigen Species generated in the mitochondria (mROS). This is representing mainly by hydrogen peroxide (H2O2), but it also includes the superoxide anion (O2.-) and other derivatives. It is an important second messenger for signaling but it is detrimental at higher levels. Thus, its concentration is maintained under a strick balance between production and scavenging. It is a multilevel node. Level 2 --> very high damaging levels of mROS Level 1 --> normal signaling levels of mROS Level 0 --> very low levels of mROS
- mQH2_Q: levels 0-2. CHEBI:17976 19061483 27085844 This node represent the ratio between the reduced (QH2) and the oxidized (Q) ubiquinone, the electron carrier in the mitochondrial internal membrane. At some conditions of very reduced values, it is a source of mROS [2], [3]. It is a multilevel node. Level 2 --> very reduced Level 1 --> normal physiological levels Level 0 --> very oxidized
- mNADH_NAD: levels 0-2. This node represents the ratio between the redox couple of the reduced (NADH) vs oxidized (NAD+) coenzime at the mitochondria. It is an important indicator of the energetic status of the cell [2], [3], [4], [5]. It is a multilevel node. Level 2 --> corresponds to a very high NADH/NAD+ ratio, the couple is at an extreme of reduction Level 1 --> corresponds to a hig or medium NADH/NAD+ ratio, the couple is at normal physiological levels of reduction. Level 0 --> corresponds to a very low NADH/NAD+ ratio, the couple is at an extreme of oxidation.
- mGSH_GSSG: levels 0-2. This node represents the ratio between the reduced (GSH) and the oxidized (GSSG) mitochondrial pool of glutathione, an importan antioxidant of the cell [3]. In some cases of reductive stress the extremely reduced GSH/GSSG ratio is an inductor of ROS production by the enzyme Glutathione Reductase [2]. It is a multilevel node. Level 2 --> highly reduced Level 1 --> normal physiological reduction status Level 0 --> highly oxidized
- mdH: levels 0-2. This node represents the proton concentration at the mitochondrial intermediate membrane space. It is the proton motive force which drive ATP production by the ATP synthase. Several evidences connect the proton motive force to the gereation on mROS [2], [3]. It is a multilevel node. Level 2 --> very high proton motive force Level 1 --> intermediate levels of proton motive force Level 0 --> very low proton motive force
- mNADPH_NADP: levels 0-2. This node represents the ratio between the redox couple of the reduced (NADHP) vs oxidized (NADP+) coenzime in the mitochondria. It is an important indicator of the reducing power of the cell [2], [3], [4]. It is a multilevel node. Level 2 --> corresponds to a very high NADPH/NADP+ ratio, the couple is at an extreme of reduction Level 1 --> corresponds to a hig or medium NADPH/NADP+ ratio, the couple is at normal physiological levels of reduction. Level 0 --> corresponds to a very low NADPH/NADP+ ratio, the couple is at an extreme of oxidation.
- mNNT: levels 0-2. This node represents the NAM nucleotide transhydrogenase, an important mediator of the conversion between NADH and NADPH pools in the mitochondria . It is regulated by the proton motive force. It is a multilevel node.
- mIDH2: levels 0-1. This node represents the mitochondrial enzyme Isocitrate dehydrogenase II. It is a source of mitochondrial NADPH [2], [3].
- mGPX: levels 0-2. This node represents the mitochondrial levels of the glutathione peroxidase. It is an important element of the antioxidant machinery [2]. It is a multilevel node.
- mGR: levels 0-2. This node repesents the mitochondrial enzyme Glutathione Reductase (mGR). This enzyme is important in the generation of reduced Glutathione from NADPH. It is a source of ROS at extreme reduction conditions. It is a multilevel node [2]. Level 2 --> highly reduced enzyme Level 1 --> normal physiological redox status of the enzyme Level 0 --> highly oxidized enzyme
- mPDHP: levels 0-1. This node represents the enzyme Pyruvate Dehydrogenase Phosphatase located at the mitochondria. This enzyme is a positive regulator of the Pyruvate Dehydrogenase. It is an important mediator of the oxidative metabolism in the mitochondria [2].
- mTR: levels 0-2. This node repesents the mitochondrial enzyme Thioredoxin Reductase (mTR) [2]. This enzyme is important in the generation of reduced Thioredoxin from NADPH. It is a source of ROS at extreme reduction conditions [3], [4]. It is a multilevel node. Level 2 --> highly reduced enzyme Level 1 --> normal physiological redox status of the enzyme Level 0 --> highly oxidized enzyme
- mTRX: levels 0-2. HGNC:17772 This node represents the thioredoxin mitochondrial pool. This is an important element on the antioxidant machinery of the cell. It receives electrons from NADPH and transfers the electrons to other signaling proteins [2]. In some cases of reductive stress the extremely reduced TRX pool is an inductor of ROS production by the enzyme Thioredoxin Reductase [3]. It is a multilevel node. Level 2 --> highly reduced Level 1 --> normal physiological reduction status Level 0 --> highly oxidized
- mPRX: levels 0-1. HGNC:9354 23397885 This node represents the mitochondrial pool of peroxiredoxin. It is an important antioxidant protein also involved in redox signaling [2].
- mShuttle: levels 0-1. This node represents the 2-oxoglutarate/isocitrate NADP(H)-redox shuttle located in the mitochondria. It connects the mitochondrial and cytosolic NADPH pools [2], [3].
- mPDH: levels 0-1. This node represents the Pyruvate Dehydrogenase enzyme, located in the mitochondria. This enzyme is important for the complete oxidation of glucose derivatives [2].
- mPDHK: levels 0-1. This node represents the enzyme Pyruvate Dehydrogenase Kinase located at the mitochondria. This enzyme is a negative regulator of the Pyruvate Dehydrogenase. It is an important mediator of the metabolic shift towards aerobic glycolysis [2], [3].
- mATP_ADP: levels 0-1. CHEBI:15422 25229666 This node represent the mitochondrial ATP/ADP ratio. It is an indicator of the oxidative metabolism of quiescent cells supported mainly by the mitochondria, different from the Warburg metabolism of proliferative cells supported mainly by the cytosol [2].
- cCa: levels 0-2. This node represent the cytosolic levels of the Ca ion, an important second messenger for T cells signaling [2], [3]. Recent evidences suggest that the Ca levels are differentially regulated between T cells from neonates and adults [4], [5]. It is a multilevel node. Level 2 -> very high mCa levels Level 1 -> intermediate mCa levels Level 0 -> very low mCa levels
- cROS: levels 0-2. This node represents the levels of Reactive Oxigen Species generated in the cytosol (cROS). This is representing mainly by hydrogen peroxide (H2O2), but it also includes the superoxide anion (O2.-) and other derivatives. It is an important second messenger for signaling but it is detrimental at higher levels. Thus, its concentration is maintained under a strick balance between production and scavenging. It is a multilevel node. Level 2 --> very high damaging levels of cROS Level 1 --> normal signaling levels of cROS Level 0 --> very low levels of cROS
- cNADPH_NADP: levels 0-2. This node represents the ratio between the redox couple of the reduced (NADHP) vs oxidized (NADP+) coenzime at the cytosol. It is an important indicator of the reducing power of the cell [2], [3], [4]. It is a multilevel node. Level 2 --> corresponds to a very high NADPH/NADP+ ratio, the couple is at an extreme of reduction Level 1 --> corresponds to a hig or medium NADPH/NADP+ ratio, the couple is at normal physiological levels of reduction. Level 0 --> corresponds to a very low NADPH/NADP+ ratio, the couple is at an extreme of oxidation.
- cGSH_GSSG: levels 0-2. This node represents the ratio between the reduced (GSH) and the oxidized (GSSG) cytosolic pool of glutathione, an importan antioxidant of the cell [2]. In some cases of reductive stress the extremely reduced GSH/GSSG ratio is an inductor of ROS production by the enzyme Glutathione Reductase [3]. It is a multilevel node. Level 2 --> highly reduced Level 1 --> normal physiological reduction status Level 0 --> highly oxidized
- cATP_ADP: levels 0-1. This node represent the cytosol ATP/ADP ratio. It is an indicator of the Warburg metabolism of proliferative cells supported mainly by the cytosol, different from the oxidative metabolism of quiescent cells supported mainly by the mitochondria [2].
- AMP_ATP: levels 0-1. This node represents the cellular AMP to ATP ratio, an important indicator of the energy status of the cell [2].
- cTRX: levels 0-2. This node represents the thioredoxin cytosolic pool, an important element on the antioxidant machinery of the cell. It receives electrons from NADPH and transfers the electrons to other signaling proteins [2]. In some cases of reductive stress the extremely reduced TRX pool is an inductor of ROS production by the enzyme Thioredoxin Reductase [3]. It is a multilevel node. Level 2 --> highly reduced Level 1 --> normal physiological reduction status Level 0 --> highly oxidized
- cGR: levels 0-2. This node repesents the cytoplasmic enzyme Glutathione Reductase (cGR). This enzyme is important in the generation of reduced Glutathione from NADPH. It is a source of ROS at extreme reduction conditions. It is a multilevel node [2]. Level 2 --> highly reduced enzyme Level 1 --> normal physiological redox status of the enzyme Level 0 --> highly oxidized enzyme
- cGPX: levels 0-2. This node represents the cytoplasmic levels of the glutathione peroxidase. It is an important element of the antioxidant machinery [2]. It is a multilevel node.
- cTR: levels 0-2. This node repesents the cytosolic enzyme Thioredoxin Reductase (cTR) [3]. This enzyme is important in the generation of reduced Thioredoxin from NADPH. It is a source of ROS at extreme reduction conditions [4], [2]. It is a multilevel node. Level 2 --> highly reduced enzyme Level 1 --> normal physiological redox status of the enzyme Level 0 --> highly oxidized enzyme
- cPRX: levels 0-1. This node represents the cytosolic pool of peroxiredoxin. It is an important antioxidant protein also involved in redox signaling [2].
- TORC1: levels 0-1. This node represents the mTORC1 complex. It is an important regulator of the metabolic adaptation of T cells upon activation.
- TORC2: levels 0-1. This node represents the mTORC2 complex, an important regulator of the metabolic adaptation of T cells upon activation.
- SGK: levels 0-1. This node represents the Serum and glucocorticoid inducible kinase. It is activated by mTORC2 complex and is important in the inhibition of the FOXO1 transcription factor during T cell activation [2], [3].
- LKB: levels 0-1. This node represents the serine/threonine kinase liver kinase B 1 (LKB1). It is an important regulator of T cell activation and metabolism [2], [3].
- AMPK: levels 0-1. This node represents the AMP-activated protein kinase (AMPK). This is an important regulator of cellular energetic metabolism. It controls the transition between the basal metabolism of quiescent cells and the highly anabolic metabolism of proliferating cells.
- CAMK2: levels 0-1. HGNC:1461 15843557 This node represents the calcium/calmodulin-dependent protein kinase II. This enzyme connects the calcium waves with other signaling events important for T cells activation and proliferation [2].
- PHD: levels 0-1. This node represents the enzyme prolyl 4-hydroxylase. It inhibits HIF1 activation in response to high ROS levels or high succinate levels [2], [3], [4].
- IKK: levels 0-1. This node represents the I kappa B kinase (IKK), which is activated by several other kinases (PKC theta, CAMK2 or MAP3K11) and inhibits by phosphorylation the IkB inhibitor of the NFkB transcription factor [2], [3].
- IkB: levels 0-1. This node represents I kappa B alpha, a negative modulator of NFkB transcription factor [2].
- PKCA: levels 0-1. This node represents the Ca(2+)-dependent protein kinase C A (PKCA). It activates NFkB transcription factor [2], [3], [4].
- CPT1: levels 0-1. This node represents the enzyme carnitine palmitoyl transferase, an important regulatory enzyme controlling the rate of Fatty Acid Oxidation (FAO) in the mitochondria [2], [3], [4].
- PYR: levels 0-1. This node represents pyruvate, a metabolite derived from the catabolism of glucose through glycolysis [2].
- AcetylCoA: levels 0-1. This node represent the mitochondrial pool of the Acetyl CoA metabolite. It is an intermediate metabolite between lipids and carbohydrates. It is a common indicator of the energy fitness of the cell [2], [3].
- GLUT1: levels 0-1. This node represents the glucose transporter Glut1, relevant for the glucose uptake required after TCR activation [2].
- GLYCOLYSIS: levels 0-1. This node represents the pathway Glycolysis, with enzymes located at the cytosol, responsible for the glucose catabolism. This pathway is upregulated uopn TCR activation, and is a metabolic signature of highly proliferative cells [1], [2].
- FAO: levels 0-1. This node represents the Fatty Acid Oxidation (FAO) metabolic pathway rate. This pathway is maintained high during T cell quiescence, and is downregulated upon TCR activation [1].